# PIK3R5, phosphoinositide-3-kinase, regulatory subunit 5 (Macaca mulatta)

Lipid-related gene in the LIPID MAPS Proteome Database (LMP014571). Gene ID 722027.

Alternate names: phosphoinositide-3-kinase, regulatory subunit 5;
Map Location: chromosome:16